Estriol
Danio rerio, Comparative Toxicogenomics Database, MeSH D004964

Estriol results in increased activity of protein:
- esr2a, esr2b (PMID 22045033)
- esr1 (PMID 22000336)

Estriol results in increased expression of mRNA:
- vtg1 (PMID 29199129)

Interactions in context:
- [Caffeine co-treated with imidacloprid co-treated with 2-hydroxyatrazine co-treated with hexazinone co-treated with tebuthiuron co-treated with Atrazine co-treated with Diuron co-treated with Estriol co-treated with bisphenol A] results in increased expression of CAT mRNA (PMID 29960196)
- [Caffeine co-treated with imidacloprid co-treated with 2-hydroxyatrazine co-treated with hexazinone co-treated with tebuthiuron co-treated with Atrazine co-treated with Diuron co-treated with Estriol co-treated with bisphenol A] results in increased expression of CYP19A1B mRNA (PMID 29960196)
- [Caffeine co-treated with imidacloprid co-treated with 2-hydroxyatrazine co-treated with hexazinone co-treated with tebuthiuron co-treated with Atrazine co-treated with Diuron co-treated with Estriol co-treated with bisphenol A] results in increased expression of CYP1A mRNA (PMID 29960196)
- Estriol binds to and results in increased activity of ESR1 protein (PMID 33049310)
- Estriol binds to and results in increased activity of ESR2A protein (PMID 33049310)
- Estriol binds to and results in increased activity of ESR2B protein (PMID 33049310)
